Possible Mus musculus genes, matched automatically to the figure's text: Mdm2, Klf5, Poo

Caption: Conclusion figure of our research in this paper. Advanced glycation end products promote the nucleus translocation of transcription factor KLF5, which directly bind to the transcriptional regulatory region of MDM2 and promote its expression. Overexpressed MDM2 directly binds and promotes cancer suppressor Rb and p53 degradation via the ubiquitination pathway.
Paper: Advanced Glycation End Products Increase MDM2 Expression via Transcription Factor KLF5. Pu Wang, et al. J Diabetes Res. 2018;2018:3274084. PMC6151196, F6
Pathway figure: Conclusion figure of our research in this paper
